(13R)-S-cysteinylglycinyl-(14S)-hydroxy-(4Z,7Z,9E,11E,16Z,19Z)-docosahexaenoate (cpd37706) in ModelSEED biochemistry

formula C27H39N2O6S, charge -1; SMILES CC/C=C\C/C=C\C[C@H](O)[C@@H](/C=C/C=C/C=C\C/C=C\CCC(=O)[O-])SC[C@H]([NH3+])C(=O)NCC(=O)[O-]; InChIKey CPBQPRBQBDLLLA-VZUSUAOUSA-M

Synonyms: (13R)-S-cysteinylglycyl-(14S)-hydroxy-(4Z,7Z,9E,11E,16Z,19Z)-docosahexaenoate; (4Z,7Z,9E,11E,13R,14S,16Z,19Z)-13-({(2R)-2-azaniumyl-3-[(carboxylatomethyl)amino]-3-oxopropyl}sulfanyl)-14-hydroxydocosa-4,7,9,11,16,19-hexaenoate; (4Z,7Z,9E,11E,13R,14S,16Z,19Z)-13-cysteinylglycinyl-14-hydroxy-docosahex-4,7,9,11,16,19-enoate; MCTR2; MCTR2(1-); maresin conjugate in tissue regeneration 2

MetaCyc CPD-25491; ChEBI 137408

Formed in:
- H2O + (13R)-S-glutathionyl-(14S)-hydroxy-(4Z,7Z,9E,11E,16Z,19Z)-docosahexaenoate <=> L-Glutamate + (13R)-S-cysteinylglycinyl-(14S)-hydroxy-(4Z,7Z,9E,11E,16Z,19Z)-docosahexaenoate (rxn53516)
- Amino-Acids-20 + (13R)-S-glutathionyl-(14S)-hydroxy-(4Z,7Z,9E,11E,16Z,19Z)-docosahexaenoate <=> 5-L-GLUTAMYL-L-AMINO-ACID + (13R)-S-cysteinylglycinyl-(14S)-hydroxy-(4Z,7Z,9E,11E,16Z,19Z)-docosahexaenoate (rxn58093)
Consumed in:
- H2O + (13R)-S-cysteinylglycinyl-(14S)-hydroxy-(4Z,7Z,9E,11E,16Z,19Z)-docosahexaenoate <=> Glycine + (13R)-S-cysteinyl-(14S)-hydroxy-(4Z,7Z,9E,11E,16Z,19Z)-docosahexaenoate (rxn53523)